cyanohydrin ketone-lyase
KEGG reaction R02811

Equation:
Cyanohydrin <=> Ketone + Cyanide ion

Compounds:
Cyanide ion (C00177, CN)
Ketone (C01450, COR2)
Cyanohydrin (C05712, C2HNOR2)

Substrate-product pairs:
Ketone / Cyanohydrin (RC00784)
Cyanide ion / Cyanohydrin (RC02852)

Enzymes:
(R)-mandelonitrile lyase (EC 4.1.2.10)
hydroxymandelonitrile lyase (EC 4.1.2.11)
aliphatic (R)-hydroxynitrile lyase (EC 4.1.2.46)
(S)-hydroxynitrile lyase (EC 4.1.2.47)

Orthologs:
(R)-mandelonitrile lyase (MDL3, K08248): Arabidopsis AT1G73050
hydroxymandelonitrile lyase (K08249)
(S)-hydroxynitrile lyase (HNL, K13033)
aliphatic (R)-hydroxynitrile lyase (K14577)

Comment:
general reaction

Cross-references:
RHEA: 56595
